4-(1-Methyl-2-pyrrolidinyl)-3-oxobutanoate + 1-Methylpyrrolinium <=> Cuscohygrine + CO2 + H+
KEGG reaction R08427

Equation:
4-(1-Methyl-2-pyrrolidinyl)-3-oxobutanoate + 1-Methylpyrrolinium <=> Cuscohygrine + CO2 + H+

Compounds:
* CO2 (C00011, CO2)
* H+ (C00080, H)
* 1-Methylpyrrolinium (C06178, C5H10N)
* Cuscohygrine (C06521, C13H24N2O)
* 4-(1-Methyl-2-pyrrolidinyl)-3-oxobutanoate (C22421, C9H15NO3)

Pathways:
* Tropane, piperidine and pyridine alkaloid biosynthesis (map00960)
* Biosynthesis of secondary metabolites (map01110)

Comment:
* nonenzymatic decarboxylative condensation
* multi-step reaction

References:
* Bedewitz MA et al. Tropinone synthesis via an atypical polyketide synthase and P450-mediated cyclization. Nat Commun 9:5281 (2018) PMID:30538251
